A glycan

Properties:
- Mass: 836.8
- Composition: (Gal)1 (GalNAc)1 (LFuc)1 (Neu5Gc)1

The glycan described above: (Gal)1 (GalNAc)1 (LFuc)1 (Neu5Gc)1
KEGG glycan G02018

Cross-references:
- CCSD
- GlyTouCan: G90926WR
- JCGGDB: JCGG-STR009138
